MNXR166557: corrinoid adenosyltransferase

Reaction: oxidized [electron-transfer flavoprotein] (MNXM1090203) + 2 adenosylcob(III)alamin (MNXM1104551) + 2 triphosphate (MNXM332) = reduced [electron-transfer flavoprotein] (MNXM1090204) + 2 Vitamin B12r (MNXM1104738) + 2 ATP (MNXM3)
Not balanced or not checked.
Compounds:
- oxidized [electron-transfer flavoprotein] (MNXM1090203; rheaG:10685)
- adenosylcob(III)alamin (MNXM1104551; chebi:18408), C72H100CoN18O17P, charge 0, SMILES CC1=CC2=C(C=C1C)[N+]1=CN2[C@H]2O[C@H](CO)[C@@H](OP(=O)([O-])O[C@H](C)CNC(=O)CC[C@@]3(C)C4=C(C)C5=[N+]6C(=CC7=[N+]8C(=C(C)C9=[N+]%10[C@@](C)([C@@H]([C@@H]3CC(N)=O)N4[Co-3]168%10C[C@H]1O[C@@H](N3C=NC4=C3N=CN=C4N)[C@H](O)[C@@H]1O)[C@@](C)(CC(N)=O)[C@@H]9CCC(N)=O)[C@@](C)(CC(N)=O)[C@@H]7CCC(N)=O)C(C)(C)[C@@H]5CCC(N)=O)[C@H]2O
- triphosphate (MNXM332; chebi:18036), O10P3, charge -5, SMILES O=P([O-])([O-])OP(=O)([O-])OP(=O)([O-])[O-]
- reduced [electron-transfer flavoprotein] (MNXM1090204; rheaG:10686)
- Vitamin B12r (MNXM1104738; seedM:cpd00423), C62H87CoN13O14P, charge -1, SMILES CC1=C(C)C=C2C(=C1)N1C=[N+]2[C@H]2O[C@H](CO)[C@@H](OP(=O)([O-])O[C@H](C)CNC(=O)CC[C@@]3(C)C4=C(C)C5=[N+]6C(=CC7=C(CCC(N)=O)[C@](C)(CC(N)=O)C8=C(C)C9=[N+]%10[C@@](C)([C@@H]([C@@H]3CC(N)=O)N4[Co-3]16%10N78)[C@@](C)(CC(N)=O)[C@@H]9CCC(N)=O)C(C)(C)[C@@H]5CCC(N)=O)[C@H]2O
- ATP (MNXM3; chebi:30616), C10H12N5O13P3, charge -4, SMILES NC1=NC=NC2=C1N=CN2[C@@H]1O[C@H](COP(=O)([O-])OP(=O)([O-])OP(=O)([O-])[O-])[C@@H](O)[C@H]1O
EC numbers: 2.5.1.17 (corrinoid adenosyltransferase)

The same reaction in each source database:
- Rhea 28671: 2 cob(II)alamin + reduced [electron-transfer flavoprotein] + 2 ATP = 2 adenosylcob(III)alamin + 2 triphosphate + oxidized [electron-transfer flavoprotein] + 3 H(+)
